One subsystem of OptFlux repository model AraGEM, a genome-scale metabolic model of Arabidopsis thaliana: 19 reactions and 25 genes.

1. malate dehydrogenase, cytosolic, putative, EC 1.1.1.37
   (S)-Malate_c + NAD+ <-> Oxaloacetate_c + NADH + H+_c  (cytosol)
   Genes: c-NAD-MDH1 [AT1G04410] or mMDH1 [AT1G53240] or PMDH1 [AT2G22780] or mMDH2 [AT3G15020] or MDH [AT3G47520] or PMDH2 [AT5G09660] or c-NAD-MDH2 [AT5G43330] or c-NAD-MDH3 [AT5G56720] or AT5G58330

2. tetrahydrofolate dehydrogenase/cyclohydrolase, putative, EC 3.5.4.9
   5,10-Methylenetetrahydrofolate + NADP+ <-> 5,10-Methenyltetrahydrofolate + NADPH + H+_c  (cytosol)
   Genes: AT3G12290

3. formate--tetrahydrofolate ligase / 10-formyltetrahydrofolate synthetase (THFS), EC 3.5.4.9, 6.3.4.3
   5,10-Methenyltetrahydrofolate + H2O_c <-> 10-Formyltetrahydrofolate + H+_c  (cytosol)
   Genes: THFS [AT1G50480] or AT3G12290

4. formate--tetrahydrofolate ligase / 10-formyltetrahydrofolate synthetase (THFS), EC 3.5.4.9, 6.3.4.3
   Tetrahydrofolate + Formate + ATP_c <-> ADP_c + Orthophosphate_c + 10-Formyltetrahydrofolate  (cytosol)
   Genes: THFS [AT1G50480] or AT3G12290

5. formyltetrahydrofolate deformylase, putative, EC 3.5.1.10
   10-Formyltetrahydrofolate + H2O_c -> Formate + Tetrahydrofolate  (cytosol)
   Genes: AT4G17360

6. malate dehydrogenase [NAD], mitochondrial, EC 1.1.1.37
   (S)-Malate_m + NAD+ <-> Oxaloacetate_m + NADH + H+_m  (mitochondrion)
   Genes: c-NAD-MDH1 [AT1G04410] or mMDH1 [AT1G53240] or PMDH1 [AT2G22780] or mMDH2 [AT3G15020] or MDH [AT3G47520] or PMDH2 [AT5G09660] or c-NAD-MDH2 [AT5G43330] or c-NAD-MDH3 [AT5G56720] or AT5G58330

7. citrate synthase, mitochondrial, putative, EC 2.3.3.3
   Acetyl-CoA + H2O_m + Oxaloacetate_m -> Citrate_m + CoA_m  (mitochondrion)

8. malate dehydrogenase [NAD], chloroplast (MDH), EC 1.1.1.37
   (S)-Malate_p + NAD+ <-> Oxaloacetate_p + NADH + H+_p  (plastid)
   Genes: c-NAD-MDH1 [AT1G04410] or mMDH1 [AT1G53240] or PMDH1 [AT2G22780] or mMDH2 [AT3G15020] or MDH [AT3G47520] or PMDH2 [AT5G09660] or c-NAD-MDH2 [AT5G43330] or c-NAD-MDH3 [AT5G56720] or AT5G58330

9. (S)-2-hydroxy-acid oxidase, peroxisomal, putative / glycolate oxidase, putative / short chain alpha-hydroxy acid oxidase, putative, EC 1.1.3.15
   Glycolate_x + Oxygen_x -> Glyoxylate + H2O2_x  (peroxisome)
   Genes: GOX2 [AT3G14415] or GOX3 [AT4G18360]

10. malate synthase, putative, EC 2.3.3.9
   Acetyl-CoA + H2O_x + Glyoxylate -> (S)-Malate_x + CoA_x  (peroxisome)
   Genes: MLS [AT5G03860]

11. malate dehydrogenase, glyoxysomal, putative, EC 1.1.1.37
   (S)-Malate_x + NAD+_x <-> Oxaloacetate_x + NADH_x + H+_x  (peroxisome)
   Genes: c-NAD-MDH1 [AT1G04410] or mMDH1 [AT1G53240] or PMDH1 [AT2G22780] or mMDH2 [AT3G15020] or MDH [AT3G47520] or PMDH2 [AT5G09660] or c-NAD-MDH2 [AT5G43330] or c-NAD-MDH3 [AT5G56720] or AT5G58330

12. formate dehydrogenase (FDH), EC 1.2.1.2
   Formate + NAD+_x <-> H+_x + CO2 + NADH_x  (peroxisome)
   Genes: FDH [AT5G14780]

13. citrate synthase, glyoxysomal, putative, EC 2.3.3.3
   Acetyl-CoA + H2O_x + Oxaloacetate_x -> Citrate_x + CoA_x  (peroxisome)

14. aconitate hydratase, cytoplasmic, putative / citrate hydro-lyase/aconitase, putative, EC 4.2.1.4
   Citrate_x <-> cis-Aconitate + H2O_x  (peroxisome)

15. aconitate hydratase, cytoplasmic, putative / citrate hydro-lyase/aconitase, putative, EC 4.2.1.3
   cis-Aconitate + H2O_x <-> Isocitrate_x  (peroxisome)
   Genes: ACO3 [AT2G05710] or ACO2 [AT4G26970] or ACO1 [AT4G35830]

16. isocitrate lyase, putative, EC 4.1.3.1
   Isocitrate_x -> Succinate_x + Glyoxylate  (peroxisome)
   Genes: ICL [AT3G21720]

17. ribulose bisphosphate carboxylase small chain 1A / RuBisCO small subunit 1A (RBCS-1A) (ATS1A), EC 4.1.1.39
   D-Ribulose 1,5-bisphosphate + Oxygen_p -> 3-Phospho-D-glycerate_p + 2-Phosphoglycolate  (plastid)
   Genes: rbcL [ARTHCP030] or RBCS1A [AT1G67090] or RBCS3B [AT5G38410] or RBCS2B [AT5G38420] or RBCS1B [AT5G38430]

18. phosphoglycolate phosphatase, EC 3.1.3.18
   2-Phosphoglycolate + H2O_p -> Glycolate_p + Orthophosphate_p  (plastid)

19. glycerate kinase, EC 2.7.1.31
   ATP_p + D-Glycerate_p <-> ADP_p + 3-Phospho-D-glycerate_p  (plastid)

Genes: c-NAD-MDH1, mMDH1, PMDH1, mMDH2, MDH, PMDH2, c-NAD-MDH2, c-NAD-MDH3, AT5G58330, MLS, GOX2, GOX3, ICL, FDH, THFS, AT3G12290, AT4G17360, ACO3, ACO2, ACO1, rbcL, RBCS1A, RBCS3B, RBCS2B, RBCS1B

Subsystem: Glyoxylate and dicarboxylate metabolism